MNXR190972: Fatty acid peroxisomal transport via ABC system

Reaction: tetradecanoyl-CoA [side 1] + H(+) [side 1] + ADP [side 1] + phosphate [side 1] = tetradecanoyl-CoA [side 2] + ATP [side 1] + H2O [side 1]
Mass and charge balanced. Transport between compartments.
Compounds:
- tetradecanoyl-CoA (MNXM1104283; chebi:57385), C35H58N7O17P3S, charge -4, SMILES CCCCCCCCCCCCCC(=O)SCCNC(=O)CCNC(=O)[C@H](O)C(C)(C)COP(=O)([O-])OP(=O)([O-])OC[C@H]1O[C@@H](N2C=NC3=C2N=CN=C3N)[C@H](O)[C@@H]1OP(=O)([O-])[O-]
- H(+) (MNXM1; mnx:PROTON), H, charge 1, SMILES [H+]
- ADP (MNXM40333; chebi:456216), C10H12N5O10P2, charge -3, SMILES NC1=NC=NC2=C1N=CN2[C@@H]1O[C@H](COP(=O)([O-])OP(=O)([O-])[O-])[C@@H](O)[C@H]1O
- phosphate (MNXM9; chebi:43474), HO4P, charge -2, SMILES [H]OP(=O)([O-])[O-]
- ATP (MNXM3; chebi:30616), C10H12N5O13P3, charge -4, SMILES NC1=NC=NC2=C1N=CN2[C@@H]1O[C@H](COP(=O)([O-])OP(=O)([O-])OP(=O)([O-])[O-])[C@@H](O)[C@H]1O
- H2O (WATER; mnx:WATER), H2O, charge 0, SMILES [H]O[H]

The same reaction in each source database:
- BiGG FA140COAabcp (Fatty acid peroxisomal transport via ABC system): ADP C10H12N5O10P2 [peroxisome] + H+ [peroxisome] + Phosphate [peroxisome] + Tetradecanoyl-CoA (n-C14:0CoA) [peroxisome] = Tetradecanoyl-CoA (n-C14:0CoA) [cytosol] + ATP C10H12N5O13P3 [peroxisome] + H2O H2O [peroxisome]
- ModelSEED rxn09853 (fatty acid peroxisomal transport via ABC system; FA140COAabcp; fatty acid transport via ABC system): H2O [inside] + ATP [inside] + Myristoyl-CoA [outside] = ADP [inside] + Phosphate [inside] + H+ [inside] + Myristoyl-CoA [inside]
